B-cell lymphoma 2 (Bcl-2) protein family
Organism: Homo sapiens
Source: scConnect, family

Members (4):
BCL2, BCL2L1, BCL2L2, MCL1